Causal activity model. Organism: Rattus norvegicus.

1. activity of Nrg2 [direct assay: PMID 12466964]
   is causally upstream of or within ERBB4 signaling pathway [direct assay: PMID 12466964]
2. receptor ligand activity, enabled by Nrg2 [direct assay: PMID 12466964]
3. ErbB-4 class receptor binding, enabled by Nrg2 [direct assay: PMID 24218551]
Other statements:
- Nrg2 (located in extracellular region) [direct assay: PMID 12466964]

Gene products: Nrg2

Model: Nrg2 (RGD:1303302 )